Phytol
Mus musculus, Comparative Toxicogenomics Database, MeSH D010836

Phytol results in increased expression of protein:
- Aldh3a2 (PMID 17015885)

Phytol results in increased expression of:
- Cat (PMID 19188468)

Phytol results in increased activity of protein:
- Ppargc1b (PMID 17015885)

Interactions in context:
- PPARA protein affects the reaction [Phytol results in increased expression of ALDH3A2 protein] (PMID 17015885)
- Phytol inhibits the reaction [Benzo(a)pyrene results in increased expression of BAX protein] (PMID 30520250)
- Phytol inhibits the reaction [Benzo(a)pyrene results in decreased expression of BCL2 protein] (PMID 30520250)
- Phytol inhibits the reaction [Benzo(a)pyrene results in increased expression of CASP3 protein] (PMID 30520250)
- [Phytol co-treated with Benzo(a)pyrene] results in decreased expression of CASP9 protein (PMID 30520250)
- Phytol inhibits the reaction [Benzo(a)pyrene results in increased expression of CAT protein] (PMID 30520250)
- Phytol inhibits the reaction [Benzo(a)pyrene results in increased expression of GSR protein] (PMID 30520250)
- 2-(2-amino-3-methoxyphenyl)-4H-1-benzopyran-4-one inhibits the reaction [Phytol promotes the reaction [alpha-MSH results in increased phosphorylation of MAPK1 protein]] (PMID 29486182)
- Acetylcysteine affects the reaction [Phytol promotes the reaction [alpha-MSH results in increased phosphorylation of MAPK1 protein]] (PMID 29486182)
- Phytol promotes the reaction [alpha-MSH results in increased phosphorylation of MAPK1 protein] (PMID 29486182)
- 2-(2-amino-3-methoxyphenyl)-4H-1-benzopyran-4-one inhibits the reaction [Phytol promotes the reaction [alpha-MSH results in increased phosphorylation of MAPK3 protein]] (PMID 29486182)
- Acetylcysteine affects the reaction [Phytol promotes the reaction [alpha-MSH results in increased phosphorylation of MAPK3 protein]] (PMID 29486182)
- Phytol promotes the reaction [alpha-MSH results in increased phosphorylation of MAPK3 protein] (PMID 29486182)
- 2-(2-amino-3-methoxyphenyl)-4H-1-benzopyran-4-one inhibits the reaction [benzyloxycarbonylleucyl-leucyl-leucine aldehyde inhibits the reaction [[Phytol inhibits the reaction [alpha-MSH results in increased expression of MITF protein]] which results in decreased ubiquitination of MITF protein]] (PMID 29486182)
- 2-(2-amino-3-methoxyphenyl)-4H-1-benzopyran-4-one inhibits the reaction [Phytol inhibits the reaction [alpha-MSH results in increased expression of MITF protein]] (PMID 29486182)
- Acetylcysteine inhibits the reaction [Phytol inhibits the reaction [alpha-MSH results in increased expression of MITF protein]] (PMID 29486182)
- benzyloxycarbonylleucyl-leucyl-leucine aldehyde inhibits the reaction [Phytol inhibits the reaction [alpha-MSH results in increased expression of MITF protein]] (PMID 29486182)
- benzyloxycarbonylleucyl-leucyl-leucine aldehyde inhibits the reaction [[Phytol inhibits the reaction [alpha-MSH results in increased expression of MITF protein]] which results in decreased ubiquitination of MITF protein] (PMID 29486182)
- Phytol inhibits the reaction [alpha-MSH results in increased expression of MITF protein] (PMID 29486182)
- [Phytol inhibits the reaction [alpha-MSH results in increased expression of MITF protein]] which results in decreased ubiquitination of MITF protein (PMID 29486182)
- PPARA protein affects the metabolism of Phytol (PMID 17015885)
- 2-(2-amino-3-methoxyphenyl)-4H-1-benzopyran-4-one inhibits the reaction [Phytol inhibits the reaction [alpha-MSH results in increased expression of TYR protein]] (PMID 29486182)
- Phytol inhibits the reaction [alpha-MSH results in increased expression of TYR protein] (PMID 29486182)
- Phytol inhibits the reaction [alpha-MSH results in increased expression of TYRP1 protein] (PMID 29486182)

Effects on cell and tissue processes:
- [[Phytol co-treated with Benzo(a)pyrene] results in increased negative regulation of phosphatase activity] which results in decreased acid phosphatase activity, in Serum (PMID 30520250)
- [Phytol co-treated with Benzo(a)pyrene] affects glucose homeostasis, in Serum (PMID 30520250)
- [[Phytol co-treated with Benzo(a)pyrene] affects glucose homeostasis] which results in decreased abundance of Blood Glucose, in Serum (PMID 30520250)
- Phytol inhibits the reaction [[Benzo(a)pyrene results in increased positive regulation of transferase activity] which results in increased glutathione transferase activity], in Lung (PMID 30520250)
- Phytol inhibits the reaction [Benzo(a)pyrene results in increased lipid oxidation], in Lung (PMID 30520250)
- Phytol inhibits the reaction [[Benzo(a)pyrene results in increased lipid oxidation] which results in increased abundance of Lipid Peroxides], in Lung (PMID 30520250)
- 2-(2-amino-3-methoxyphenyl)-4H-1-benzopyran-4-one inhibits the reaction [Phytol inhibits the reaction [alpha-MSH results in increased melanin biosynthetic process]], in Melanocytes, Cell Line, Tumor (PMID 29486182)
- Phytol inhibits the reaction [alpha-MSH results in increased melanin biosynthetic process], in Melanocytes, Cell Line, Tumor (PMID 29486182)
- [Phytol co-treated with Benzo(a)pyrene] results in increased negative regulation of phosphatase activity, in Serum (PMID 30520250)
- Phytol inhibits the reaction [Benzo(a)pyrene results in increased positive regulation of apoptotic process], in Lung (PMID 30520250)
- Phytol inhibits the reaction [Benzo(a)pyrene results in increased positive regulation of glutathione peroxidase activity], in Lung (PMID 30520250)
- Phytol inhibits the reaction [Benzo(a)pyrene results in increased positive regulation of superoxide dismutase activity], in Lung (PMID 30520250)
- Phytol inhibits the reaction [Benzo(a)pyrene results in increased positive regulation of transferase activity], in Lung (PMID 30520250)
- Phytol inhibits the reaction [Benzo(a)pyrene results in increased protein oxidation], in Lung (PMID 30520250)
- Acetylcysteine inhibits the reaction [[Phytol co-treated with alpha-MSH] results in increased reactive oxygen species biosynthetic process], in Melanocytes, Cell Line, Tumor (PMID 29486182)
- [Phytol co-treated with alpha-MSH] results in increased reactive oxygen species biosynthetic process, in Melanocytes, Cell Line, Tumor (PMID 29486182)
